Usurpation of the Ras signaling pathway by reovirus
Reovirus as a novel oncolytic agent. Kara L. Norman, et al. J Clin Invest. 2000 Apr 15;105(8):1035-1038. PMC300841, F1

Usurpation of the Ras signaling pathway by reovirus. In untransformed, reovirus-resistant cells, double-stranded RNA structures in reovirus transcripts activate PKR, which subsequently phosphorylates eIF-2α, inhibiting translation initiation of viral genes. In cells with an activated Ras signaling pathway, however, PKR phosphorylation in response to viral transcripts is inhibited and viral translation proceeds unimpeded.

Possible Homo sapiens genes, matched automatically to the figure's text: EGFR, ERBB2, GRB2, SRC
